Thiamine Supplementation Alleviates Lipopolysaccharide-Triggered Adaptive Inflammatory Response and Modulates Energy State via Suppression of NFKB/p38 MAPK/AMPK Signaling in Rumen Epithelial Cells of Goats
Thiamine Supplementation Alleviates Lipopolysaccharide-Triggered Adaptive Inflammatory Response and Modulates Energy State via Suppression of NFκB/p38 MAPK/AMPK Signaling in Rumen Epithelial Cells of Goats. Yi Ma, et al. Antioxidants (Basel). 2022 Oct;11(10):2048. PMC9598694, F9

The potential mechanisms by which THI supplementation attenuates LPS-induced inflammation and energy metabolism disturbance in goats. The dietary change from forage to high concentrate (HC) diets causes low pH in the rumen, which thus results in LPS accumulation and thiamine deficiency. On the one hand, thiamine supplementation suppresses the ruminal epithelium inflammatory response by suppressing the p38 MAPK signaling pathway mediates inactivation of the NFκB factor. On the other hand, thiamine supplementation protects mitochondrial function, regulates activation of the AMPK pathway and thereby promotes ATP production, which may inhibit cell apoptosis. In addition, thiamine supplementation modulates energy metabolism disturbance and lipopolysaccharide-induced inflammation that may be related to the interaction effect between the AMPK and p38 MAPK signal pathway.

Possible Homo sapiens genes, matched automatically to the figure's text: IL10, TLR4, BAX, SIRT1
Possible Mus musculus genes, matched automatically to the figure's text: Il10, Bax, Sirt1
